NTRK2: pathway-derived functional interactions
Reactome functional interaction network. Organism: Homo sapiens.

- NTRK2 acts on [activation, catalysis] HRAS, KRAS, NRAS.
- NTRK2 acts on [activation, same complex, shared input] GRB2, SOS1.
- NTRK2 acts on [activation] CDC42, CDH2, CTNNA1, CTNNB1, CTNND1, RAP1A, RAP1B, SHC2, SHC3.
- NTRK2 acts on [catalysis] RAC1.
- NTRK2 is acted on by [activation] DYNLT1, EHD4, IL1RAP, IL1RL1, IL33, IRAK1, IRAK4, MYD88, TRAF6.
- NTRK2 is acted on by [catalysis] SRC.
- NTRK2 is functionally linked, without direction, to [same complex, same reaction, shared input] BDNF, FRS2, NTF4, PTPN11.
- NTRK2 is functionally linked, without direction, to [same complex, shared input] ADCYAP1, ADCYAP1R1, ADORA2A, CDK5, CDK5R1, DOCK3, FRS3, FYN, GAB1, GIPC1, GRIN2B, NTF3, PIK3CA, PIK3R1, PLCG1, SHC1, TIAM1.
- NTRK2 is inhibited by (-) [inhibition] NGFR.